VAV3 (Homo sapiens): relations recorded in NCI Pathway Interaction Database
These relations were computed from reaction records, so a cited paper may support only one of the underlying steps.

VAV3 changes the state of CDC42 [PMID 1429634, 1439791, 1956381, 7479768, 7721814, 7753201 and 124 more].